haloacetate halidohydrolase
KEGG reaction R02336

Equation
Haloacetate + H2O <=> Glycolate + Halide

Compounds
* H2O (C00001, H2O)
* Glycolate (C00160, C2H4O3)
* Halide (C00462, HX)
* Haloacetate (C01812, C2H3O2X)

Substrate-product pairs
* Glycolate / Haloacetate (RC00697)

Enzymes
* haloacetate dehalogenase (EC 3.8.1.3)

Comment
* general reaction

Cross-references
* RHEA: 11047
